Category: trem like
Organism: Homo sapiens
Source: OmniPath, functional category of intercellular communication
Parent category: ligand

Members (1):
1. TREML4